DXO1, NPY1 and RAI1 decap NAD-capped RNAs
GO-CAM causal activity model. Organism: Saccharomyces cerevisiae S288C.

Activities:
1. activity of DXO1 [PMID 33139726]
   is causally upstream of or within NAD-cap decapping [PMID 33139726]
2. activity of NPY1 [PMID 33139726]
   is causally upstream of or within NAD-cap decapping [PMID 33139726]
3. activity of RAI1 [PMID 33139726]
   is causally upstream of or within NAD-cap decapping [PMID 33139726]
4. activity of NPY1 [PMID 34074215]
   is causally upstream of or within RNA decapping [PMID 34074215]
Other statements:
- DXO1
- NAD-cap decapping
- molecular_function

Gene products: DXO1, NPY1, RAI1